EC 2.7.1.71: shikimate kinase (BRENDA) (part 3 of 4)
Reaction: ATP + shikimate = ADP + 3-phosphoshikimate

KM:
- kinetic analysis and conformational dynamics, overview; Mycobacterium tuberculosis [Saidemberg 2011]
- steady-state kinetics, analysis of wild-type an dmutant enzymes, overview; Mycobacterium tuberculosis [Kenyon 2012]
- 0.000153 mM for shikimate (at pH 7.6 and 25°C); Staphylococcus aureus [Favela-Candia 2019]
- 0.039 mM for shikimate (at pH 7.7 and 25°C); Helicobacter pylori [Prado 2016c]
- 0.039 mM for shikimate (enzyme mutant E114A, pH 7.5, 25°C); Helicobacter pylori [Cheng 2012]
- 0.048 mM for ATP; Methanocaldococcus jannaschii [Daugherty 2001]
- 0.06 mM for shikimate (in 100 mM Tris-HClKOH buffer, pH 7.5, 50 mM KCl, 5 mM MgCl2, 1.6 mM shikimic acid, 2.5 mM ATP, 1 mM phosphoenolpyruvate, 0.1 mM NADH, 2.5 units of pyruvate kinase/ml, and 2.7 units of lactate dehydrogenase/ml, at 25°C); Helicobacter pylori [Cheng 2005]
- 0.06 mM for shikimate (wild-type enzyme, pH 7.5, 25°C); Helicobacter pylori [Cheng 2012]
- 0.075 mM for shikimate (pH 7.0, 25°C, mutant enzyme C13S); Dickeya chrysanthemi [Krell 2001]
- 0.1 mM for shikimate (at pH 7.5 and 25°C); Colwellia psychrerythraea [Nugroho 2016]
- 0.101 mM for ATP (enzyme mutant M10A, pH 7.5, 25°C); Helicobacter pylori [Cheng 2012]
- 0.101 mM for ATP (in 100 mM Tris-HCl-KOH buffer, pH 7.5, 50 mM KCl, 5 mM MgCl2, 1.6 mM shikimic acid, 2.5 mM ATP, 1 mM phosphoenolpyruvate, 0.1 mM NADH, 2.5 units of pyruvate kinase/ml, and 2.7 units of lactate dehydrogenase/ml, at 25°C); Helicobacter pylori [Cheng 2005]
- 0.101 mM for ATP (wild-type enzyme, pH 7.5, 25°C); Helicobacter pylori [Cheng 2012]
- 0.11 mM for ATP (pH 9.0); Sorghum bicolor [Bowen 1979]
- 0.112 mM for ATP (at pH 7.6 and 25°C); Mycobacterium tuberculosis [Rosado 2013]
- 0.1306 mM for ATP (at pH 7.6 and 25°C); Mycobacterium tuberculosis [Rajput 2016]
- 0.135 mM for shikimate (enzyme mutant M10A, pH 7.5, 25°C); Helicobacter pylori [Cheng 2012]
- 0.143 mM for ATP (enzyme mutant E114A, pH 7.5, 25°C); Helicobacter pylori [Cheng 2012]
- 0.147 mM for shikimate (at pH 7.5 and 25°C); Acinetobacter baumannii [Sutton 2015]
- 0.153 mM for ATP (at pH 7.5 and 25°C); Colwellia psychrerythraea [Nugroho 2016]
- 0.16 mM for ATP; Escherichia coli [DeFeyter 1986]
- 0.16 mM for ATP (isoenzyme SK2, at 1 mM shikimate); Escherichia coli [de Feyter 1987]
- 0.2 mM for shikimate; Escherichia coli [DeFeyter 1986, Pereira 2007]
- 0.2 mM for shikimate (isoenzyme SK2, at 5 mM ATP); Escherichia coli [de Feyter 1987]
- 0.2 mM for shikimate (pH 9.0); Sorghum bicolor [Bowen 1979]
- 0.224 mM for ATP (at pH 7.6 and 25°C); Staphylococcus aureus [Favela-Candia 2019]
- 0.231 mM for ATP (enzyme mutant F48Y, pH 7.5, 25°C); Helicobacter pylori [Cheng 2012]
- 0.25 mM for shikimate (pH 8.6); Vigna mungo [Koshiba 1979]
- 0.28 mM for shikimate (pH 7.0, 25°C, mutant enzyme C162S); Dickeya chrysanthemi [Krell 2001]
- 0.291 mM for shikimate (enzyme mutant F48Y, pH 7.5, 25°C); Helicobacter pylori [Cheng 2012]
- 0.362 mM for shikimate (at pH 7.5 and 25°C); Escherichia coli [Nugroho 2016]
- 0.38 mM for ATP (pH 8.6); Vigna mungo [Koshiba 1979]
- 0.3994 mM for shikimate (at pH 7.6 and 25°C); Mycobacterium tuberculosis [Rajput 2016]
- 0.41 mM for shikimate; Mycobacterium tuberculosis [Pereira 2007]
- 0.414 mM for shikimate; Methanocaldococcus jannaschii [Daugherty 2001]
- 0.5 mM for ATP (at pH 7.5 and 25°C); Escherichia coli [Nugroho 2016]
- 0.544 mM for shikimate (at pH 7.7 and 25°C); Mycobacterium tuberculosis [Prado 2016c]
- 0.62 mM for ATP; Dickeya chrysanthemi [Pereira 2007]
- 0.65 mM for shikimate (at pH 7.6 and 25°C); Mycobacterium tuberculosis [Rosado 2013]
- 0.67 mM for ATP (pH 7.0, 25°C, mutant enzyme C162S); Dickeya chrysanthemi [Krell 2001]
- 20 mM for shikimate; Escherichia coli [Pereira 2007]
- 5 mM for shikimate (above, isoenzyme SK1, at 5 mM); Escherichia coli [de Feyter 1987]

kcat:
- 0.116 s-1 for shikimate (at pH 7.7 and 25°C); Helicobacter pylori [Prado 2016c]
- 122.51 s-1 for ATP (at pH 7.5 and 25°C); Escherichia coli [Nugroho 2016]
- 21.4 s-1 for shikimate (at pH 7.5 and 25°C); Acinetobacter baumannii [Sutton 2015]
- 23 s-1 for ATP (pH 7.0, 25°C, mutant enzyme C13S); Dickeya chrysanthemi [Krell 2001]
- 23 s-1 for shikimate (pH 7.0, 25°C, mutant enzyme C13S); Dickeya chrysanthemi [Krell 2001]
- 28.8 s-1 for shikimate (at pH 7.5 and 25°C); Colwellia psychrerythraea [Nugroho 2016]
- 295 s-1 for shikimate (at pH 7.7 and 25°C); Mycobacterium tuberculosis [Prado 2016c]
- 32.8 s-1 for ATP (at pH 7.5 and 25°C); Colwellia psychrerythraea [Nugroho 2016]
- 35 s-1 for ATP (pH 7.0, 25°C, wild-type enzyme); Dickeya chrysanthemi [Krell 2001]
- 35 s-1 for shikimate (pH 7.0, 25°C, wild-type enzyme); Dickeya chrysanthemi [Krell 2001]
- 40 s-1 for ATP (pH 7.0, 25°C, mutant enzyme C162S); Dickeya chrysanthemi [Krell 2001]
- 40 s-1 for shikimate (pH 7.0, 25°C, mutant enzyme C162S); Dickeya chrysanthemi [Krell 2001]
- 55.86 s-1 for shikimate (at pH 7.5 and 25°C); Escherichia coli [Nugroho 2016]
- 60 s-1 for ATP (at pH 7.6 and 25°C); Mycobacterium tuberculosis [Rosado 2013]
- 60 s-1 for shikimate (at pH 7.6 and 25°C); Mycobacterium tuberculosis [Rosado 2013]

kcat/KM:
- 154 mM-1 s-1 for shikimate (at pH 7.5 and 25°C); Escherichia coli [Nugroho 2016]
- 17 mM-1 s-1 for shikimate (at pH 7.6 and 25°C); Mycobacterium tuberculosis [Rajput 2016]
- 214 mM-1 s-1 for ATP (at pH 7.5 and 25°C); Colwellia psychrerythraea [Nugroho 2016]
- 245 mM-1 s-1 for ATP (at pH 7.5 and 25°C); Escherichia coli [Nugroho 2016]
- 288 mM-1 s-1 for shikimate (at pH 7.5 and 25°C); Colwellia psychrerythraea [Nugroho 2016]
- 54 mM-1 s-1 for ATP (at pH 7.6 and 25°C); Mycobacterium tuberculosis [Rosado 2013]
- 60 mM-1 s-1 for ATP (at pH 7.6 and 25°C); Mycobacterium tuberculosis [Rajput 2016]
- 90 mM-1 s-1 for shikimate (at pH 7.6 and 25°C); Mycobacterium tuberculosis [Rosado 2013]

Specific activity:
- 0.05718 µmol/min/mg; Sorghum bicolor [Bowen 1979]
- 100 µmol/min/mg (isoenzyme SK2); Escherichia coli [de Feyter 1987]
- 100 µmol/min/mg (shikimate kinase II); Escherichia coli [DeFeyter 1986]
- 101.9 µmol/min/mg (pH 6.8, 37°C); Mycobacterium tuberculosis [Kenyon 2012]
- 410 µmol/min/mg (isoenzyme SK1); Escherichia coli [de Feyter 1987]
- 8.39 µmol/min/mg; Spinacia oleracea [Schmidt 1990]

Function:
- comparative modeling approach, molecular dynamics calculations using the Escherichia coli structure as template, prediction of in silico and disordered regions, enzyme structure analysis and modeling, overview; Shigella flexneri [Arora 2010]
- detailed structure-activity relationship analysis, overview. The critical conserved residues D33, F48, R57, R116, and R132 interact with shikimate. A characteristic three-layer architecture and a conformationally elastic region consisting of F48, R57, R116, and R132 are occupied by shikimate; Helicobacter pylori [Cheng 2012]
- mechanism of thermal regulation, computational analysis of AtSK1 and AtSK2 structural variation, overview; Arabidopsis thaliana [Fucile 2011]
- modeling of the shikimate-binding pocket with main residues involved in intermolecular interactions with shikimate, overview; Mycobacterium tuberculosis [Vianna 2012]
- shikimate binding to the enzyme, docking analysis, conformation of ternary dead-end enzyme-shikimate-ADP complex, molecular dynamics simulation of a fully hydrated model of the docked complex, overview; Mycobacterium tuberculosis [Kumar 2010]
- evolution (AtSK2 belongs to the nucleoside monophosphate kinase family); Arabidopsis thaliana [Fucile 2011]
- evolution (the enzyme is a member of the nucleoside monophosphate kinases (NMP kinases) family, which show large conformational changes during catalysis); Mycobacterium tuberculosis [Vianna 2012]
- malfunction (an enzyme-defective mutant exhibits an albino phenotype and has dramatically reduced chlorophyll content); Arabidopsis thaliana [Xu 2018]
- malfunction (aroK gene inactivation in DHPYA-T7 leads to high shikimate accumulation, especially when this inactivation is caused by chromosomal deletion); Escherichia coli [Chen 2012]
- malfunction (mutations of the conserved threonine residues associated with the labile C8-H cause the enzymes to lose their saturation kinetics over the concentration range tested); Mycobacterium tuberculosis [Kenyon 2012]
- metabolism (shikimate kinase catalyzes an intermediate step in the shikimate pathway to aromatic amino acid biosynthesis); Arabidopsis thaliana [Fucile 2011]
- metabolism (shikimate kinase catalyzes the fifth step of the shikimate pathway for biosynthesis of aromatic amino acids); Helicobacter pylori [Cheng 2012]
- metabolism (shikimate kinase is the fifth enzyme in the shikimate pathway); Mycobacterium tuberculosis [Vianna 2012]
- metabolism (shikimate kinase-like 1 does not function as shikimate kinase enzyme in the shikimate pathway but is involved in auxin-related pathways during chloroplast development); Arabidopsis thaliana [Xu 2018]
- metabolism (the enzyme catalyzes the fifth step in the shikimate pathway); Mycobacterium tuberculosis [Saidemberg 2011]
- physiological function (he phosphate binding domain in the apo-enzyme is fairly rigid and largely protected from solvent access, even at relatively high temperatures. The shikimate binding domain is highly flexible, the apo-enzyme tends to exhibit large conformational changes to permit LID closure after the shikimate binding. The nucleotide binding domain is initially conformationally rigid, which seems to favour the initial orientation of ADP/ATP, but becomes highly flexible at temperatures above 30°C, which may permit domain rotation. Part of the LID domain, including the phosphate binding site, is partially rigid, while another part is highly flexible and accessible to the solvent, mide H/D exchange and mass spectrometry); Mycobacterium tuberculosis [Saidemberg 2011]
- physiological function (shikimate kinase is vital for the survival of Mycobacterium tuberculosis); Mycobacterium tuberculosis [Kumar 2010, Vianna 2012]
- physiological function (the Group 2 kinase, shikimate kinase, is controlled by the C8-H of ATP, relationship between the role C8-H of ATP in the reaction mechanism and the ATP concentration as they influence the saturation kinetics of the enzyme activity, regulatory mechanism, overview. The kinase enzyme achieves 2500fold variation in KM through a combination of the various conserved push and pull mechanisms associated with the release of C8-H, the proton transfer cascades unique to the class of kinase in question and the resultant/concomitant creation of a pentavalent species from the gamma-phosphate group of ATP); Mycobacterium tuberculosis [Kenyon 2012]
- physiological function (the enzyme is essential for chloroplast development in Arabidopsis thaliana); Arabidopsis thaliana [Xu 2018]

Expression:
- up-regulated (expression of plant shikimate kinase is induced under specific conditions of environmental stress and developmental requirements in an isoform-specific manner); Arabidopsis thaliana [Fucile 2011]

Localisation:
- chloroplast; Spinacia oleracea [Schmidt 1990]

Source tissue:
- callus (OsSK1 is induced by treatment with the elicitor N-acetylchitoheptaose); Oryza sativa [Kasai 2005]
- callus (OsSK2 is induced by treatment with the elicitor N-acetylchitoheptaose); Oryza sativa [Kasai 2005]
- inflorescence (expression of OsSK1 is upregulated specifically during the heading stage of panicle development); Oryza sativa [Kasai 2005]
- inflorescence (expression of OsSK3 is upregulated specifically during the heading stage of panicle development); Oryza sativa [Kasai 2005]
- leaf; Spinacia oleracea [Schmidt 1990]
- plant (isoform SK2 is predominantly expressed early in embryogenesis and vegetative tissues throughout development, isoform SK1 is expressed near or below background levels in vegetative tissues and is only expressed at higher levels in mature embryos and senescing leaves); Arabidopsis thaliana [Fucile 2008]
- seed; Senna obtusifolia [Liu 2015]
- seedling; Vigna mungo [Koshiba 1979]
- shoot; Sorghum bicolor [Bowen 1979]
- stem; Sorghum bicolor [Bowen 1979]

Post-translational modification:
- proteolytic modification (protein import into intact chloroplasts isolated from Pisum sativum seedlings reveals that the full-length form is translocated into chloroplasts and processed. NH2 -terminal sequence functions as chloroplast transit peptide); Oryza sativa [Kasai 2005]

Variants:
- inactivation of the aroK gene in an shikimate-producing Escherichia coli strain DHPYA-T7. In this strain, the aroL, ptsHIcrr and ydiB genes are deleted, and the tktA, glk, aroE and aroB genes are overexpressed. Accumulation of shikimate increases 2.69fold after aroK gene deletion and 1.29fold after antisense RNA interference. The activity of shikimate kinase in the knockout strain DHPYAAS-T7 is 0.21fold of that in the antisense strain DHPYAS-T7, while the accumulation of shikimate is 1.5fold in the knockout strain DHPYAAS-T7 compared to that in the antisense strain DHPYAS-T7; Escherichia coli [Chen 2012]
- C13S (enzymatically active mutant, turnover-number is 65% of that of the wild-type enzyme); Dickeya chrysanthemi [Krell 2001]
- C162S (turnover-number is 1.14fold higher than that of the wild-type enzyme); Dickeya chrysanthemi [Krell 2001]
- D33A (site-directed mutagensis, inactive mutant); Helicobacter pylori [Cheng 2012]
- D33E (site-directed mutagensis, inactive mutant); Helicobacter pylori [Cheng 2012]
- D34N (inactive mutant enzyme); Dickeya chrysanthemi [Krell 2001]
- E114A (site-directed mutagensis, the mutant shows 82% of wlld-type activity); Helicobacter pylori [Cheng 2012]
- F48A (site-directed mutagensis, inactive mutant); Helicobacter pylori [Cheng 2012]
- F48Y (site-directed mutagensis, the mutant shows 40% of wlld-type activity); Helicobacter pylori [Cheng 2012]
- K138N (AtSK1 mutation relative to AtSK2 predicted to confer substantial stabilizing effect); Arabidopsis thaliana [Fucile 2011]
- K15I (site-directed mutagenesis, the mutant shows highly reduced activity compared to the wild-type enzyme); Mycobacterium tuberculosis [Kenyon 2012]
- K15M (inactive mutant enzyme, increased thermostability and affinity for ATP when compared to the wild-type enzyme, the organization of the P-loop and flanking regions is heavily disturbed); Dickeya chrysanthemi [Krell 2001]
- K15M (no detectable enzyme activity); Dickeya chrysanthemi [Pereira 2007]
- K15R (site-directed mutagenesis, the mutant shows highly reduced activity compared to the wild-type enzyme); Mycobacterium tuberculosis [Kenyon 2012]
- K87R (AtSK1 mutation relative to AtSK2 predicted to confer substantial stabilizing effect); Arabidopsis thaliana [Fucile 2011]
- L233F (AtSK1 mutation relative to AtSK2 predicted to confer substantial stabilizing effect); Arabidopsis thaliana [Fucile 2011]
- M10A (site-directed mutagensis, the mutant shows 38% of wlld-type activity); Helicobacter pylori [Cheng 2012]
- N234K (AtSK1 mutation relative to AtSK2 predicted to confer substantial stabilizing effect); Arabidopsis thaliana [Fucile 2011]
- R110A (site-directed mutagenesis, the mutant shows highly reduced activity compared to the wild-type enzyme); Mycobacterium tuberculosis [Kenyon 2012]
- R116A (site-directed mutagensis, inactive mutant); Helicobacter pylori [Cheng 2012]
- R116K (site-directed mutagensis, inactive mutant); Helicobacter pylori [Cheng 2012]
- R117 (site-directed mutagenesis, inactive mutant); Mycobacterium tuberculosis [Kenyon 2012]
- R120K (AtSK1 mutation relative to AtSK2 predicted to confer substantial stabilizing effect); Arabidopsis thaliana [Fucile 2011]
- R132A (site-directed mutagensis, the mutant shows 5% of wlld-type activity); Helicobacter pylori [Cheng 2012]
- R132K (site-directed mutagensis, inactive mutant); Helicobacter pylori [Cheng 2012]
- R57A (site-directed mutagensis, the mutant shows 2% of wlld-type activity); Helicobacter pylori [Cheng 2012]
- R57K (site-directed mutagensis, the mutant shows 2% of wlld-type activity); Helicobacter pylori [Cheng 2012]
- S152N (AtSK1 mutation relative to AtSK2 predicted to confer substantial stabilizing effect); Arabidopsis thaliana [Fucile 2011]
- S251N (AtSK1 mutation relative to AtSK2 predicted to confer substantial stabilizing effect); Arabidopsis thaliana [Fucile 2011]
- T17I (site-directed mutagenesis, the mutant shows reduced activity compared to the wild-type enzyme); Mycobacterium tuberculosis [Kenyon 2012]
- T17R (site-directed mutagenesis, the mutant shows highly reduced activity compared to the wild-type enzyme); Mycobacterium tuberculosis [Kenyon 2012]
- T230S (AtSK1 mutation relative to AtSK2 predicted to confer substantial stabilizing effect); Arabidopsis thaliana [Fucile 2011]

Subunits:
- 95% of the functional enzyme system in crude extracts exists in a dimeric form and both polypeptide chains of the homodimer are required for full activity of each of the five enzymes; Neurospora crassa [Kempner 1982]
- AtSK2 adopts an alpha-beta-alpha fold with a central sheet of five parallel beta-strands flanked by two layers of alpha-helices. The AtSK2 structure can be divided into four domains: the reduced CORE domain comprising the central beta-sheet and flanking alpha-helices, the nucleotide binding domain, which includes the phosphate binding loop (P-loop/Walker-A motif), the disordered LID domain, which contains catalytic and substrate binding residues, and the extended shikimate binding domain, which includes a modified SK-type Walker B motif and several other substrate binding residues. Computational analysis of isozyme AtSK2 structure, overview; Arabidopsis thaliana [Fucile 2011]
- aggregate containing 5 activities: EC 1.1.1.25, EC 2.7.1.71, EC 4.2.1.10, EC 4.2.3.4 and EC 2.5.1.19 is composed of two subunits of 165000 Da; Neurospora crassa [Lumsden 1977]
- prediction of enzyme secondary sstructure, overview; Shigella flexneri [Arora 2010]
- x * 19490, calculated from amino acid sequence; Colwellia psychrerythraea [Nugroho 2016]
- x * 20000, SDS-PAGE; Staphylococcus aureus [Favela-Candia 2019]
- x * 26973.6, sequence calculation; Shigella flexneri [Arora 2010]
- x * 33630, calculated from amino acid sequence; Senna obtusifolia [Liu 2015]
- x * about 20000, SDS-PAGE; Colwellia psychrerythraea, Escherichia coli [Nugroho 2016]
- dimer (detailed structure-activity relationship analysis, overview); Helicobacter pylori [Cheng 2012]
- monomer (1 * 17000, isoenzyme SK2, SDS-PAGE); Escherichia coli [DeFeyter 1986]
- monomer (1 * 18451, calculated from amino acid sequence); Mycobacterium tuberculosis [Rosado 2013]
- monomer (1 * 21500, SDS-PAGE); Acinetobacter baumannii [Sutton 2015]
- monomer (1 * 31000, SDS-PAGE); Spinacia oleracea [Schmidt 1990]

Molecular weight:
- MW calculated from nucleotide sequence of the pentafunctional arom polypeptide is 174555 Da; Saccharomyces cerevisiae [Duncan 1987]
- aggregate containing 5 activities: EC 1.1.1.25, EC 2.7.1.71, EC 4.2.1.10, ED 4.2.3.4 and EC 2.5.1.19 has a MW of 270000 Da determined by glycerol-density-gradient centrifugation; Neurospora crassa [Lumsden 1977]
- identification of the gene; Escherichia coli [Lobner-Olesen 1992]
- molecular weight of enzyme aggregate containing 5 activities: EC 1.1.1.25, EC 2.7.1.71, EC 4.2.1.10, EC 4.2.3.4 and EC 2.5.1.19 is 140000-145000 Da determined by gel filtration or glycerol density gradient centrifugation; Schizosaccharomyces pombe [Bode 1983]
- molecular weight of enzyme aggregate containing 5 activities: EC 1.1.1.25, EC 2.7.1.71, EC 4.2.1.10, EC 4.2.3.4 and EC 2.5.1.19 is 270000 Da determined by gel filtration; Rhodotorula sphaerocarpa [Bode 1981]
- molecular weight of enzyme aggregate containing 5 activities: EC 1.1.1.25, EC 2.7.1.71, EC 4.2.1.10, EC 4.2.3.4 and EC 2.5.1.19 is 280000 Da determined by gel filtration; Saccharomyces cerevisiae, Rhodotorula toruloides, Rhodotorula mucilaginosa [Bode 1981]
- molecular weight of enzyme aggregate containing 5 activities: EC 1.1.1.25, EC 2.7.1.71, EC 4.2.1.10, EC 4.2.3.4 and EC 2.5.1.19 is 290000 Da determined by gel filtration; Neurospora crassa, Saccharomycopsis lipolytica [Bode 1981]
- 13000 Da (gel filtration); Meyerozyma guilliermondii, Ogataea henricii, Lodderomyces elongisporus [Bode 1981]
- 14000 Da (gel filtration); Cyberlindnera jadinii, Cyberlindnera fabianii, Wickerhamomyces anomalus [Bode 1981]
- 17000 Da (1 * 17000, isoenzyme SK2, SDS-PAGE); Escherichia coli [DeFeyter 1986]
- 18451 Da; Mycobacterium tuberculosis [Rosado 2013]
- 18580 Da (calculated from amino acid sequence); Mycobacterium tuberculosis [Pereira 2007]
- 19000 Da (isoenzyme SK1, gel filtration); Escherichia coli [de Feyter 1987]
- 20000 Da (SDS-PAGE); Helicobacter pylori [Cheng 2005]
- 20700 Da (gel filtration); Mycobacterium tuberculosis [Rosado 2013]
- 21400 Da (isoenzyme SK2, gel filtration); Escherichia coli [DeFeyter 1986]
- 21500 Da (gel filtration); Acinetobacter baumannii [Sutton 2015]
- 28000 Da (gel filtration); Spinacia oleracea [Schmidt 1990]
- 30000 Da (about, gel filtration); Salmonella enterica subsp. enterica serovar Typhimurium [Morell 1968]
- 31000 Da (1 * 31000, SDS-PAGE); Spinacia oleracea [Schmidt 1990]
- 33630 Da; Senna obtusifolia [Liu 2015]

pH optimum:
- 6.8 (assay at); Mycobacterium tuberculosis [Kenyon 2012]
- 7.5 (assay at); Helicobacter pylori [Cheng 2012]
- 8.6-9; Vigna mungo [Koshiba 1979]
- 9 (assay at); Escherichia coli [Chen 2012]
- 9 (or higher, in Tris-HCl buffer or bis-Tris propane buffer); Sorghum bicolor [Bowen 1979]
- 9.5; Spinacia oleracea [Schmidt 1990]

pH range:
- 6-9.5 (pH 6.0: about 50% of maximal activity, pH 9.5: optimum); Spinacia oleracea [Schmidt 1990]
- 6.2-9 (pH 6.2: about 20% of maximal activity in Tris propane buffer, pH 7.8: about 30% of maximal activity, pH 9.0: optimum); Sorghum bicolor [Bowen 1979]

Temperature optimum:
- 25 °C (assay at); Helicobacter pylori [Cheng 2012]
- 30 °C; Colwellia psychrerythraea [Nugroho 2016]
- 30-37 °C (assay at); Mycobacterium tuberculosis [Kenyon 2012]
- 40 °C; Escherichia coli [Nugroho 2016]

Temperature range:
- 10-40 °C (the enzyme retains about 40% of its maximal activity at 10°C and 40°C); Colwellia psychrerythraea [Nugroho 2016]
- 15-40 °C (the enzyme retains about 40% of its maximal activity at 15°C and 40°C); Escherichia coli [Nugroho 2016]

pI:
- 5.1 (calculated from amino acid sequence); Staphylococcus aureus [Favela-Candia 2019]
- 5.61 (sequence calculation); Shigella flexneri [Arora 2010]
- 8.6 (calculated from amino acid sequence); Senna obtusifolia [Liu 2015]

Thermal stability:
- 33 °C (melting temperature); Colwellia psychrerythraea [Nugroho 2016]
- 37 °C (isozyme AtSK2 is highly unstable and becomes inactivated at 37°C, whereas the heat-induced isoform, AtSK1, is thermostable and fully active at 37°C); Arabidopsis thaliana [Fucile 2011]
- 4-26 °C (after 8 h of incubation, the enzyme maintains its maximal activity in a range from 4 to 20°C, while at 25 and 26°C, it drops to 70% and 60%, respectively. A further increase of two degrees leads to the loss of 70% of the maximal activity, and at 30°C the enzyme is practically inactive); Staphylococcus aureus [Favela-Candia 2019]
- 40 °C (midpoint of protein unfolding transition is 39.7°C for the wild-type enzyme, 39°C for the mutant enzyme C13S and 43.0°C for the wild-type enzyme K15M in absence of ligands); Dickeya chrysanthemi [Krell 2001]
- 45 °C (melting temperature); Escherichia coli [Nugroho 2016]

Stability:
- differential scanning calorimetry experiments for evaluaton of the stability and unfolding of each of the enzyme mutants, overview; Helicobacter pylori [Cheng 2012]
- the enzyme is fully unfolded in 4 M urea; Dickeya chrysanthemi [Cerasoli 2002]
- the urea concentration required for half-maximal denaturation is 1.5 mM; Colwellia psychrerythraea [Nugroho 2016]
- the urea concentration required for half-maximal denaturation is 2.5 mM; Escherichia coli [Nugroho 2016]
- unfolding of the enzyme by guanidinium chloride, in the absence of ligands there is a loss of structure over the range of 1-3 M guanidinium chloride; Dickeya chrysanthemi [Idziak 1997]

Storage:
- -18°C, 30% v/v glycerol, stable for several months with gradual loss of activity; Sorghum bicolor [Bowen 1979]
- -20°C, 50% glycerol, aggregate containing 5 activities: EC 1.1.1.25, EC 2.7.1.71, EC 4.2.1.10, 5-dehydroquinate synthase and 3-enoyl-pyruvylshikimate 5-phosphate synthase is stable for at least 1 month; Neurospora crassa [Lumsden 1977]
- -20°C, in presence of 15% glycerol, stable for up to 4 weeks without loss of activity; Spinacia oleracea [Schmidt 1990]
- -20°C, protein concentration 1 mg/ml in 0.05% M Tris-HCl buffer, pH 7.5, 10 mM MgCl2, 0.1 M NaCl, 1 mM DTT, 10% loss of activity after 1 week, 90% loss of activity after 2 months; Escherichia coli [DeFeyter 1986]
- 4°C, 50% glycerol, aggregate containing 5 activities: EC 1.1.1.25, EC 2.7.1.71, EC 4.2.1.10, 5-dehydroquinate synthase and 3-enoyl-pyruvylshikimate 5-phosphate synthase is stable for at least 19 days; Neurospora crassa [Lumsden 1977]

References:
[Bode 1981] Bode, R.; Birnbaum, D. Aggregation und Trennbarkeit der Enzyme des Shikimat-Pathway bei Hefen (1981), Z. Allg. Mikrobiol., 21, 417-422.
[Lumsden 1977] Lumsden, J.; Coggins, J.R. The subunit structure of the arom multienzyme complex of Neurospora crassa. A possible pentafunctional polypeptide chain (1977), Biochem. J., 161, 599-607.
[Morell 1968] Morell, H.; Sprinson, D.B. Shikimate kinase isoenzymes in Salmonella typhimurium (1968), J. Biol. Chem., 243, 676-682.
[Koshiba 1979] Koshiba, T. Alicyclic acid metabolism in plants. 12. Partial purification and some properties of shikimate kinase from Phaseolus mungo seedlings (1979), Plant Cell Physiol., 20, 803-809.
[de Feyter 1987] de Feyter, R. Shikimate kinases from Escherichia coli K12 (1987), Methods Enzymol., 142, 355-361.
[Bode 1983] Bode, R.; Kunze, G. Purification and isolation of the arom aggregates of Schizosaccharomyces pombe (1983), Z. Allg. Mikrobiol., 23, 289-296.
[Kempner 1982] Kempner, E.S.; Cole, K.W.; Gaertner, F.H. The functional unit of the arom conjugate in Neurospora (1982), J. Biol. Chem., 257, 8919-8921.
[Bowen 1979] Bowen, J.R.; Kosuge, T. In vivo activity, purification, and characterization of shikimate kinase from Sorghum (1979), Plant Physiol., 64, 382-386.
[DeFeyter 1986] DeFeyter, R.C.; Pittard, J. Purification and properties of shikimate kinase II from Escherichia coli K-12 (1986), J. Bacteriol., 165, 331-333.
[Schmidt 1990] Schmidt, C.L.; Daneel, H.J.; Schultz, G.; Buchanan, B.B. Shikimate kinase from spinach chloroplasts. Purification, characterization and regulatory function in aromatic amino acid biosynthesis (1990), Plant Physiol., 93, 758-766.
[Duncan 1987] Duncan, K.; Edwards, R.M.; Coggins, J.R. The pentafunctional arom enzyme of Saccharomyces cerevisiae is a mosaic of monofunctional domains (1987), Biochem. J., 246, 375-386.
[Lobner-Olesen 1992] Lobner-Olesen, A.; Marinus, M.G. Identification of the gene (aroK) encoding shikimic acid kinase I of Escherichia coli (1992), J. Bacteriol., 174, 525-529.
[Daugherty 2001] Daugherty, M.; Vonstein, V.; Overbeek, R.; Osterman, A. Archaeal shikimate kinase, a new member of the GHMP-kinase family (2001), J. Bacteriol., 183, 292-300.
[Cerasoli 2002] Cerasoli, E.; Kelly, S.M.; Coggins, J.R.; Boam, D.J.; Clarke, D.T.; Price, N.C. The refolding of type II shikimate kinase from Erwinia chrysanthemi after denaturation in urea (2002), Eur. J. Biochem., 269, 2124-2132.
[Krell 2001] Krell, T.; Maclean, J.; Boam, D.J.; Cooper, A.; Resmini, M.; Brocklehurst, K.; Kelly, S.M.; Price, N.C.; Lapthorn, A.J.; Coggins, J.R. Biochemical and X-ray crystallographic studies on shikimate kinase: the important structural role of the P-loop lysine (2001), Protein Sci., 10, 1137-1149.
[Idziak 1997] Idziak, C.; Price, N.C.; Kelly, S.M.; Krell, T.; Boam, D.J.; Lapthorn, A.J.; Coggins, J.R. The interaction of shikimate kinase from Erwinia chrysanthemi with substrates (1997), Biochem. Soc. Trans., 25, S627.
[Cheng 2005] Cheng, W.C.; Chang, Y.N.; Wang, W.C. Structural basis for shikimate-binding specificity of Helicobacter pylori shikimate kinase (2005), J. Bacteriol., 187, 8156-8163.
[Kasai 2005] Kasai, K.; Kanno, T.; Akita, M.; Ikejiri-Kanno, Y.; Wakasa, K.; Tozawa, Y. Identification of three shikimate kinase genes in rice: characterization of their differential expression during panicle development and of the enzymatic activities of the encoded proteins (2005), Planta, 222, 438-447.
[Pereira 2007] Pereira, J.H.; Vasconcelos, I.B.; Oliveira, J.S.; Caceres, R.A.; de Azevedo, W.F.; Basso, L.A.; Santos, D.S. Shikimate kinase: a potential target for development of novel antitubercular agents (2007), Curr. Drug Targets, 8, 459-468.
[Fucile 2008] Fucile, G.; Falconer, S.; Christendat, D. Evolutionary diversification of plant shikimate kinase gene duplicates (2008), PLoS Genet., 4, e1000292.
[Chen 2012] Chen, K.; Dou, J.; Tang, S.; Yang, Y.; Wang, H.; Fang, H.; Zhou, C. Deletion of the aroK gene is essential for high shikimic acid accumulation through the shikimate pathway in E. coli (2012), Biores. Technol., 119, 141-147.
[Kenyon 2012] Kenyon, C.P.; Roth, R.L. The role of the C8 proton of ATP in the catalysis of shikimate kinase and adenylate kinase (2012), BMC Biochem., 13, 15.
[Kumar 2010] Kumar, M.; Verma, S.; Sharma, S.; Srinivasan, A.; Singh, T.P.; Kaur, P. Structure-based in silico design of a high-affinity dipeptide inhibitor for novel protein drug target shikimate kinase of Mycobacterium tuberculosis (2010), Chem. Biol. Drug Des., 76, 277-284.
[Saidemberg 2011] Saidemberg, D.M.; Passarelli, A.W.; Rodrigues, A.V.; Basso, L.A.; Santos, D.S.; Palma, M.S. Shikimate kinase (EC 2.7.1.71) from Mycobacterium tuberculosis: kinetics and structural dynamics of a potential molecular target for drug development (2011), Curr. Med. Chem., 18, 1299-1310.
[Arora 2010] Arora, N.; Banerjee, A.K.; Murty, U.S. In silico characterization of shikimate kinase of Shigella flexneri: a potential drug target (2010), Interdiscip. Sci., 2, 280-290.
[Vianna 2012] Vianna, C.P.; de Azevedo, W.F. Identification of new potential Mycobacterium tuberculosis shikimate kinase inhibitors through molecular docking simulations (2012), J. Mol. Model., 18, 755-764.
[Cheng 2012] Cheng, W.C.; Chen, Y.F.; Wang, H.J.; Hsu, K.C.; Lin, S.C.; Chen, T.J.; Yang, J.M.; Wang, W.C. Structures of Helicobacter pylori shikimate kinase reveal a selective inhibitor-induced-fit mechanism (2012), PLoS ONE, 7, e33481.
[Fucile 2011] Fucile, G.; Garcia, C.; Carlsson, J.; Sunnerhagen, M.; Christendat, D. Structural and biochemical investigation of two Arabidopsis shikimate kinases: the heat-inducible isoform is thermostable (2011), Protein Sci., 20, 1125-1136.
[Sutton 2015] Sutton, K.A.; Breen, J.; MacDonald, U.; Beanan, J.M.; Olson, R.; Russo, T.A.; Schultz, L.W.; Umland, T.C. Structure of shikimate kinase, an in vivo essential metabolic enzyme in the nosocomial pathogen Acinetobacter baumannii, in complex with shikimate (2015), Acta Crystallogr. Sect. D, 71, 1736-1744.
[Liu 2015] Liu, Z.; Zhu, Q.; Li, Y.; Yu, J.; Wang, W.; Tan, R.; Zhou, J.; Liao, H. Isolation and in silico characterization of a shikimate kinase from Cassia obtusifolia (2015), Acta Physiol. Plant., 37, 85.
[Rajput 2016] Rajput, V.S.; Mehra, R.; Kumar, S.; Nargotra, A.; Singh, P.P.; Khan, I.A. Screening of antitubercular compound library identifies novel shikimate kinase inhibitors of Mycobacterium tuberculosis (2016), Appl. Microbiol. Biotechnol., 100, 5415-5426.
[Rosado 2013] Rosado, L.A.; Vasconcelos, I.B.; Palma, M.S.; Frappier, V.; Najmanovich, R.J.; Santos, D.S.; Basso, L.A. The mode of action of recombinant Mycobacterium tuberculosis shikimate kinase: kinetics and thermodynamics analyses (2013), PLoS ONE, 8, e61918.
[Prado 2016c] Prado, V.; Lence, E.; Thompson, P.; Hawkins, A.R.; Gonzalez-Bello, C. Freezing the dynamic gap for selectivity motion-based design of inhibitors of the shikimate kinase enzyme (2016), Chemistry, 22, 17988-18000 .
[Xu 2018] Xu, H.; Zhang, L.; Li, R.; Wang, X.; Liu, S.; Liu, X.; Jing, Y.; Xiao, J. SKL1 is essential for chloroplast development in Arabidopsis (2018), Front. Plant Sci., 9, 179 .
[Nugroho 2016] Nugroho, W.S.; Kim, D.W.; Han, J.C.; Hur, Y.B.; Nam, S.W.; Kim, H.J. Cloning, expression, and characterization of a cold-adapted shikimate kinase from the psychrophilic bacterium Colwellia psychrerythraea 34H (2016), J. Microbiol. Biotechnol., 26, 2087-2097 .
[Favela-Candia 2019] Favela-Candia, A.; Tellez-Valencia, A.; Campos-Almazan, M.; Sierra-Campos, E.; Valdez-Solana, M.; Oria-Hernandez, J.; Castillo-Villanueva, A.; Najera, H.; Avitia-Dominguez, C. Biochemical, kinetic, and computational structural characterization of shikimate kinase from methicillin-resistant Staphylococcus aureus (2019), Mol. Biotechnol., 61, 274-285 .